# flavone synthase II
KEGG ortholog K23179
Symbol: CYP93B2_16
EC: 1.14.19.76

[Reactions catalysed]
  Liquiritigenin + [Reduced NADPH---hemoprotein reductase] + Oxygen <=> 7,4'-Dihydroxyflavone + [Oxidized NADPH---hemoprotein reductase] + 2 H2O (R12277)
  Naringenin + [Reduced NADPH---hemoprotein reductase] + Oxygen <=> Apigenin + [Oxidized NADPH---hemoprotein reductase] + 2 H2O (R12278)
  Eriodictyol + [Reduced NADPH---hemoprotein reductase] + Oxygen <=> Luteolin + [Oxidized NADPH---hemoprotein reductase] + 2 H2O (R12279)

[Pathways]
  Flavonoid biosynthesis (map00941)
  Isoflavonoid biosynthesis (map00943)
  Metabolic pathways (map01100)
  Biosynthesis of secondary metabolites (map01110)

[Functional classification]
  KEGG Orthology (KO) > Brite Hierarchies > Protein families: metabolism > Cytochrome P450
  Enzymes > 1. Oxidoreductases > 1.14  Acting on paired donors, with incorporation or reduction of molecular oxygen > 1.14.19  With oxidation of a pair of donors resulting in the reduction of O2 to two molecules of water > 1.14.19.76  flavone synthase II
  Cytochrome P450 > Cytochrome P450, plant type > CYP93 family

[References]
  Martens S and Forkmann G. Cloning and expression of flavone synthase II from Gerbera hybrids. Plant J 20:611-8 (1999) PMID:10652133 [CYP93B2]
  Fliegmann J et al. Flavone synthase II (CYP93B16) from soybean (Glycine max L.). Phytochemistry 71:508-14 (2010) PMID:20132953 [CYP93B16]
